EC 1.2.5.3: aerobic carbon monoxide dehydrogenase (BRENDA) (part 3 of 3)
Reaction: CO + a quinone + H2O = CO2 + a quinol

Application:
- analysis (construction of an enzyme-electrode based on carbon monoxide dehydrogenase (CODH) containing molybdenum (Mo) and copper (Cu), flavin adenine dinucleotide (FAD) and two different [2Fe-2S] clusters as cofactors, as a platform for dissolved CO concentration monitoring. The immobilized CODHs on Au electrode retain their catalytic activity and demonstrate changes to cyclic voltammetry and amperometry signals upon interactions with various dissolved CO. CODHs are capable of direct electron transfer without any mediator); Hydrogenophaga pseudoflava [Reginald 2019]
- synthesis (establishment of a functional heterologous expression system of Moco-free apo-CODH in Escherichia coli. The expression of the CoxMSL genes alone results in a colorless and inactive protein that lacks the cofactors. Expression of an active protein requires coexpression of CoxI); Afipia carboxidovorans [Kaufmann 2018]

Names used:
- aerobic Mo/Cu-containing CO dehydrogenase; Afipia carboxidovorans [Hille 2015]
- Carbon monoxide dehydrogenase; Hydrogenophaga pseudoflava, Afipia carboxidovorans [Hanzelmann 2000, Wilcoxen 2011b, Gremer 2000, Resch 2005]
- CO dehydrogenase; Afipia carboxidovorans [Zhang 2010, Gremer 2000, Wilcoxen 2013]
- CODH; Afipia carboxidovorans, Bradyrhizobium japonicum, Hydrogenophaga pseudoflava [Schubel 1995, Lorite 2000, Hanzelmann 2000, Zhang 2010, Wilcoxen 2011b, Stein 2014, Gourlay 2006]
- CoxS; Afipia carboxidovorans [Kaufmann 2018]
- CutL; Hydrogenophaga pseudoflava [Reginald 2019]
- CutM; Hydrogenophaga pseudoflava [Reginald 2019]
- CutS; Hydrogenophaga pseudoflava [Reginald 2019]
- Mo-CODH; Aeropyrum pernix [Nishimura 2010]
- Mo-Cu carbon monoxide dehydrogenase; Hydrogenophaga pseudoflava, Afipia carboxidovorans [Stein 2014]
- Mo/Cu CODH; Hydrogenophaga pseudoflava, Afipia carboxidovorans [Stein 2014]
- molybdenum- and copper-containing carbon monoxide dehydrogenase [Wilcoxen 2011b]
- molybdenum- and copper-dependent CO dehydrogenase; Afipia carboxidovorans [Hille 2015]
- molybdenum-containing carbon monoxide dehydrogenase; Afipia carboxidovorans [Schubel 1995, Gremer 2000]
- molybdenum-containing CO dehydrogenase; Afipia carboxidovorans [Wilcoxen 2011a]
- molybdenum-copper carbon monoxide dehydrogenase; Afipia carboxidovorans [Gourlay 2006]
- molybdenum-copper CO dehydrogenase; Afipia carboxidovorans [Zhang 2010]
- molybdenum/copper-containing carbon monoxide dehydrogenase; Afipia carboxidovorans [Wilcoxen 2013]

pH Optimum:
- 7.2 assay at; Afipia carboxidovorans [Gremer 2000]

References:
[Schubel 1995] Schubel, U.; Kraut, M.; Morsdorf, G.; Meyer, O. Molecular characterization of the gene cluster coxMSL encoding the molybdenum-containing carbon monoxide dehydrogenase of Oligotropha carboxidovorans (1995), J. Bacteriol., 177, 2197-2203.
[Lorite 2000] Lorite, M.J.; Tachil, J.; Sanjuan, J.; Meyer, O.; Bedmar, E.J. Carbon monoxide dehydrogenase activity in Bradyrhizobium japonicum (2000), Appl. Environ. Microbiol., 66, 1871-1876.
[Hanzelmann 2000] Hanzelmann, P.; Dobbek, H.; Gremer, L.; Huber, R.; Meyer, O. The effect of intracellular molybdenum in Hydrogenophaga pseudoflava on the crystallographic structure of the seleno-molybdo-iron-sulfur flavoenzyme carbon monoxide dehydrogenase (2000), J. Mol. Biol., 301, 1221-1235.
[Nishimura 2010] Nishimura, H.; Nomura, Y.; Iwata, E.; Sato, N.; Sako, Y. Purification and characterization of carbon monoxide dehydrogenase from the aerobic hyperthermophilic archaeon Aeropyrum pernix (2010), Fish. Sci., 76, 999-1006.
[Wilcoxen 2011a] Wilcoxen, J.; Snider, S.; Hille, R. Substitution of silver for copper in the binuclear Mo/Cu center of carbon monoxide dehydrogenase from Oligotropha carboxidovorans (2011), J. Am. Chem. Soc., 133, 12934-12936.
[Zhang 2010] Zhang, B.; Hemann, C.F.; Hille, R.; J. Biol. Chem. 285, 12571-12578 (2010) Kinetic and spectroscopic studies of the molybdenum-copper CO dehydrogenase from Oligotropha carboxidovorans
[Wilcoxen 2011b] Wilcoxen, J.; Zhang, B.; Hille, R. Reaction of the molybdenum- and copper-containing carbon monoxide dehydrogenase from Oligotropha carboxydovorans with quinones (2011), Biochemistry, 50, 1910-1916.
[Stein 2014] Stein, B.; Kirk, M. Orbital contributions to CO oxidation in Mo-Cu carbon monoxide dehydrogenase (2014), Chem. Commun. (Camb.), 50, 1104-1106.
[Gourlay 2006] Gourlay, C.; Nielsen, D.; White, J.; Knottenbelt, S.; Kirk, M.; Young, C. Paramagnetic active site models for the molybdenum-copper carbon monoxide dehydrogenase (2006), J. Am. Chem. Soc., 128, 2164-2165.
[Gremer 2000] Gremer, L.; Kellner, S.; Dobbek, H.; Huber, R.; Meyer, O. Binding of flavin adenine dinucleotide to molybdenum-containing carbon monoxide dehydrogenase from Oligotropha carboxidovorans. Structural and functional analysis of a carbon monoxide dehydrogenase species in which the native flavoprotein has been replaced by its recombinant counterpart produced in Escherichia coli (2000), J. Biol. Chem., 275, 1864-1872.
[Wilcoxen 2013] Wilcoxen, J.; Hille, R. The hydrogenase activity of the molybdenum/copper-containing carbon monoxide dehydrogenase of Oligotropha carboxidovorans (2013), J. Biol. Chem., 288, 36052-36060.
[Resch 2005] Resch, M.; Dobbek, H.; Meyer, O. Structural and functional reconstruction in situ of the [CuSMoO 2] active site of carbon monoxide dehydrogenase from the carbon monoxide oxidizing eubacterium Oligotropha carboxidovorans (2005), J. Biol. Inorg. Chem., 10, 518-528.
[Hille 2015] Hille, R.; Dingwall, S.; Wilcoxen, J. The aerobic CO dehydrogenase from Oligotropha carboxidovorans (2015), J. Biol. Inorg. Chem., 20, 243-251.
[Kaufmann 2018] Kaufmann, P.; Duffus, B.R.; Teutloff, C.; Leimkuehler, S. Functional Studies on Oligotropha carboxidovorans molybdenum-copper CO dehydrogenase produced in Escherichia coli (2018), Biochemistry, 57, 2889-2901 .
[Reginald 2019] Reginald, S.; Lee, Y.; Lee, H.; Jang, N.; Chang, I. Electrocatalytic and biosensing properties of aerobic carbon monoxide dehydrogenase from Hydrogenophaga pseudoflava immobilized on Au electrode towards carbon monoxide oxidation (2019), Electroanalysis, 31, 1635-1640 .